ERBB4 mutation
KEGG variant 2066v1, Homo sapiens
Type: 
Gene: ERBB4  receptor tyrosine-protein kinase erbB-4 isoform JM-a/CYT-1 precursor

## Variations
* mutations; OmimVar: 600543

## Networks
* Amyotrophic lateral sclerosis (nt06464)

## Diseases
* Amyotrophic lateral sclerosis (ALS) (H00058)

## References
* Takahashi Y et al. ERBB4 mutations that disrupt the neuregulin-ErbB4 pathway cause amyotrophic lateral sclerosis type 19. Am J Hum Genet 93:900-5 (2013) doi:10.1016/j.ajhg.2013.09.008
